Reaction: 5-hydroxy-fluvastatin-glucuronide (MNXM744457) [side 1] = 5-hydroxy-fluvastatin-glucuronide (MNXM744457) [side 2]
Mass and charge balanced. Transport between compartments.
Compounds:
- 5-hydroxy-fluvastatin-glucuronide (MNXM744457; biggM:5ohfvsglu), C30H33FNNaO11, charge 0, SMILES CC(C)N1C2=CC=C(OC3OC(C(=O)O)C(O)C(O)C3O)C=C2C(C2=CC=C(F)C=C2)=C1C=CC(O)CC(O)CC(=O)O[Na]

The same reaction in each source database:
- BiGG: 5-hydroxy-fluvastatin-glucuronide [endoplasmic reticulum] = 5-hydroxy-fluvastatin-glucuronide [cytosol]
- BiGG: 5-hydroxy-fluvastatin-glucuronide [extracellular] = 5-hydroxy-fluvastatin-glucuronide [cytosol]
- BiGG: 5-hydroxy-fluvastatin-glucuronide [model boundary] = 5-hydroxy-fluvastatin-glucuronide [extracellular]

Names: Exit of 5-hydroxy-fluvastatin-glucuronide into hepatic vein for excretion in urine; Exchnage reaction for 5-hydroxy-fluvastatin-glucuronide in hepatic vein

Source identifiers: BiGG 5OHFVSGLUitr, BiGG 5OHFVSGLUtev, BiGG EX_5ohfvsglu_e
MetaNetX MNXR156398
